PIGX (Homo sapiens): relations recorded in Comparative Toxicogenomics Database
This database curates links between chemicals and genes. Its gene-to-gene pairs are inferred by rule, often only because both genes are linked to the same chemical, so the cited papers may not show a direct effect.

PIGX has its state changed by ABCB1 [PMID 25728017, 28903495]; ALAD [PMID 16341691, 19515364, 20510440, 28903495, 30025905, 30081045]; ALDH2 [PMID 28212632, 28903495]; BACH1 [PMID 28903495, 36096218]; GCLM [PMID 25728017, 28903495]; GSTT1 [PMID 25728017, 28903495]; HECTD4 [PMID 28212632, 28903495]; MT2A [PMID 22005883, 28903495]; MYL2 [PMID 28212632, 28903495]; SLC11A2 [PMID 25483413, 28903495]; SLC4A7 [PMID 17687451, 28903495]; STIM1 [PMID 24953315, 28903495]; TRPC1 [PMID 24953315, 28903495]; VDR [PMID 19515364, 20692022, 23433214, 28903495].
PIGX is affected by CGP 52608 [PMID 28238834]; CH-223191 [PMID 28655636]; Copper [PMID 20971185]; aflatoxin B1 [PMID 27153756]; all-trans-retinoic acid [PMID 33167477]; benzo[a]pyrene [PMID 27901495]; bisphenol A [PMID 25047013, 34947998]; cadmium atom [PMID 35301059]; cisplatin [PMID 27594783]; copper(II) sulfate [PMID 19549813]; cyclosporin A [PMID 25562108]; diethylstilbestrol [PMID 36621641]; doxorubicin [PMID 29803840]; lead(0) [PMID 19921347, 28903495]; paracetamol [PMID 22230336]; urethane [PMID 28818685]; valproic acid [PMID 17292431, 25979313].
PIGX is in a complex with RORA.